Organism: Xanthomonas campestris pv. campestris (strain ATCC 33913 / DSM 3586 / NCPPB 528 / LMG 568 / P 25)

Sub-pathway: L-seryl-tRNA(Sec) from L-serine and tRNA(Sec)
Step 1 of 1: Serine--tRNA ligase, gene serS (XCC1594), UniProt Q8PA92, EC 6.1.1.11
  tRNA(Ser) + L-serine + ATP = L-seryl-tRNA(Ser) + AMP + diphosphate + H(+) [RHEA:12292]
  tRNA(Sec) + L-serine + ATP = L-seryl-tRNA(Sec) + AMP + diphosphate + H(+) [RHEA:42580]
  Location: Cytoplasm
  Function: Catalyzes the attachment of serine to tRNA(Ser). Is also able to aminoacylate tRNA(Sec) with serine, to form the misacylated tRNA L-seryl-tRNA(Sec), which will be further converted into selenocysteinyl-tRNA(Sec).
  Evidence for the pathway: by sequence model

Pathway: selenocysteinyl-tRNA(Sec) biosynthesis (aminoacyl-trna biosynthesis) in Xanthomonas campestris pv. campestris (strain ATCC 33913 / DSM 3586 / NCPPB 528 / LMG 568 / P 25).
